Chromatin accessibility complex
Organism: Homo sapiens
Source: HGNC, mainclass

Members (4):
1. BAZ1A, CHRAC1, POLE3, SMARCA5